Caption: Model for the major pathway of the salt signal for SPI1 gene expression. Boxes indicate two-component systems, ellipses indicate modulation proteins, italics indicate regulatory genes, solid arrows indicate direct influence, dotted arrows indicate indirect influence, and the line with a stop indicates repression.
Paper: Signal Pathway in Salt-Activated Expression of the Salmonella Pathogenicity Island 1 Type III Secretion System in Salmonella enterica Serovar Typhimurium  . Hideaki Mizusaki, et al. J Bacteriol. 2008 Jul;190(13):4624-4631. PMC2446791, F9
Pathway figure: Model for the major pathway of the salt signal for SPI1 gene expression
